Inorganic Ion Transport and Metabolism in Shigella dysenteriae Sd197
Subsystem of iSDY_1059, a genome-scale metabolic model of Shigella dysenteriae Sd197. It holds 118 reactions and 73 genes.

1. Aerobactin reductase (ARBTNR1)
   2 Aerobactin + Flavin adenine dinucleotide reduced => 2 Aerobactin minus Fe3 + Flavin adenine dinucleotide oxidized + 2 Fe2+ + 2 H+  (cytosol)
   MetaNetX MNXR95924

2. Aerobactin secretion (to periplasm) (ARBTNtpp)
   Aerobactin minus Fe3 [cytosol] + H+ [periplasm] => Aerobactin minus Fe3 [periplasm] + H+ [cytosol]
   MetaNetX MNXR95931

3. Iron (Fe+2) transport out via proton antiport (periplasm) (FE2t3pp)
   Fe2+ [cytosol] + H+ [periplasm] => Fe2+ [periplasm] + H+ [cytosol]
   Genes: yiiP [SDY_3832]
   Rhea 29441, 29439; MetaNetX MNXR99506

4. Ferroxidase (FEROpp), EC 1.16.3.1
   4 Fe2+ + 4 H+ + O2 => 4 Iron (Fe3+) + 2 H2O  (periplasm)
   Genes: yacK [SDY_0030]
   Rhea 11437, 11149; KEGG R00078; MetaNetX MNXR99561

5. Iron (III) transport via ABC system (periplasm to cytoplasm) (FE3abcpp), EC 3.6.3.30
   ATP [cytosol] + Iron (Fe3+) [periplasm] + H2O [cytosol] => ADP [cytosol] + Iron (Fe3+) [cytosol] + H+ [cytosol] + Phosphate [cytosol]
   Rhea 12335, 12332; MetaNetX MNXR99525

6. Iron (II) transport via ABC system (periplasm) (FE2abcpp)
   ATP [cytosol] + Fe2+ [periplasm] + H2O [cytosol] => ADP [cytosol] + Fe2+ [cytosol] + H+ [cytosol] + Phosphate [cytosol]
   Genes: feoB [SDY_3667]
   MetaNetX MNXR99504

7. Iron (II) transport in via proton symport (periplasm) (FE2t2pp)
   Fe2+ [periplasm] + H+ [periplasm] => Fe2+ [cytosol] + H+ [cytosol]
   Genes: SDY_2588
   Rhea 29579, 29582; MetaNetX MNXR99501

8. Iron (+2) transport in via permease (no H+) (FE2tpp)
   Fe2+ [periplasm] => Fe2+ [cytosol]
   Genes: ygiE [SDY_3200]
   Rhea 28488, 28487; MetaNetX MNXR99505

9. Aerobactin reductase (ARBTNR2)
   2 Aerobactin + Reduced FMN => 2 Aerobactin minus Fe3 + 2 Fe2+ + FMN + 2 H+  (cytosol)
   MetaNetX MNXR95925

10. Aerobactin reductase (ARBTNR3)
   2 Aerobactin + Reduced riboflavin => 2 Aerobactin minus Fe3 + 2 Fe2+ + 2 H+ + Riboflavin  (cytosol)
   MetaNetX MNXR95926

11. Aerobactin Fe-loading reaction (spontaneous) (ARBTNexs)
   Aerobactin minus Fe3 + Iron (Fe3+) => Aerobactin  (extracellular space)
   Genes: none (spontaneous)
   MetaNetX MNXR95928

12. Chloride transport out via proton antiport (2:1) (periplasm) (CLt3_2pp)
   2 Chloride [periplasm] + H+ [cytosol] => 2 Chloride [cytosol] + H+ [periplasm]
   Genes: yadQ [SDY_0171] or SDY_1564
   Rhea 29569, 29567; MetaNetX MNXR96796

13. Coprogen(Fe(III)) reductase (CPGNR1)
   2 Coprogen + Flavin adenine dinucleotide reduced => 2 Coprogen unloaded (no Fe(III)) + Flavin adenine dinucleotide oxidized + 2 Fe2+ + 2 H+  (cytosol)
   MetaNetX MNXR96868

14. Coprogen unloaded secretion (CPGNUtpp)
   Coprogen unloaded (no Fe(III)) [cytosol] + H+ [periplasm] => Coprogen unloaded (no Fe(III)) [periplasm] + H+ [cytosol]
   MetaNetX MNXR96872

15. Coprogen unloaded secretion (extracellular) (CPGNUtex)
   Coprogen unloaded (no Fe(III)) [periplasm] + H+ [periplasm] => Coprogen unloaded (no Fe(III)) [extracellular space] + H+ [cytosol]
   MetaNetX MNXR96871

16. Coprogen Fe-loading reaction (spontaneaous) (CPGNexs)
   Coprogen unloaded (no Fe(III)) + Iron (Fe3+) => Coprogen  (extracellular space)
   Genes: none (spontaneous)
   MetaNetX MNXR96874

17. Coprogen(Fe(III)) reductase (CPGNR2)
   2 Coprogen + Reduced FMN => 2 Coprogen unloaded (no Fe(III)) + 2 Fe2+ + FMN + 2 H+  (cytosol)
   MetaNetX MNXR96869

18. Coprogen(Fe(III)) reductase (CPGNR3)
   2 Coprogen + Reduced riboflavin => 2 Coprogen unloaded (no Fe(III)) + 2 Fe2+ + 2 H+ + Riboflavin  (cytosol)
   MetaNetX MNXR96870

19. Copper (Cu +1) ABC transporter (periplasm) (CU1abcpp), EC 3.6.3.54
   ATP [cytosol] + Cu+ [cytosol] + H2O [cytosol] => ADP [cytosol] + Cu+ [periplasm] + H+ [cytosol] + Phosphate [cytosol]
   Genes: ybaR [SDY_0434]
   Rhea 25795, 25794; MetaNetX MNXR96949

20. Cuprous Oxidase (Cu+1) (CU1Opp), EC 1.16.3
   4 Cu+ + 4 H+ + O2 => 4 Copper + 2 H2O  (periplasm)
   Genes: yacK [SDY_0030]
   Rhea 30086, 30085; MetaNetX MNXR96948

21. Copper transport in via permease (no H+) (CU2tpp)
   Copper [periplasm] => Copper [cytosol]
   Genes: ygiE [SDY_3200]
   Rhea 28705, 28706; MetaNetX MNXR96951

22. Copper (Cu+2) ABC transporter (periplasm) (CU2abcpp), EC 3.6.3.4
   ATP [cytosol] + Copper [cytosol] + H2O [cytosol] => ADP [cytosol] + Copper [periplasm] + H+ [cytosol] + Phosphate [cytosol]
   Genes: zntA [SDY_3620]
   Rhea 10376, 10377; MetaNetX MNXR96950

23. Cyanide sulfurtransferase (periplasmic) (CYANSTpp), EC 2.8.1.1
   Hydrogen cyanide + Thiosulfate => H+ + Sulfite + Thiocyanate  (periplasm)
   Genes: pspE [SDY_1936]
   Rhea 16883, 16884; KEGG R01931; MetaNetX MNXR138187

24. Fe-enterobactin transport via ABC system (periplasm) (FEENTERabcpp), EC 3.6.3.34
   ATP [cytosol] + Fe-enterobactin [periplasm] + H2O [cytosol] => ADP [cytosol] + Fe-enterobactin [cytosol] + H+ [cytosol] + Phosphate [cytosol]
   Genes: fepB [SDY_0523] and fepC [SDY_0519] and fepD [SDY_0521] and fepG [SDY_0520]
   MetaNetX MNXR99546

25. Enterochelin Esterase (Fe containing) (ENTERES2)
   Fe-enterobactin + 3 H2O => 3 2,3-dihydroxybenzoylserine + Iron (Fe3+) + 3 H+  (cytosol)
   Genes: fes [SDY_0513]
   Rhea 30114, 30111; MetaNetX MNXR97935

26. Fe-enterobactin reduction (Fe(III)-unloading) (FEENTERR1)
   Flavin adenine dinucleotide reduced + 2 Fe-enterobactin => 2 Enterochelin + Flavin adenine dinucleotide oxidized + 2 Fe2+ + 2 H+  (cytosol)
   MetaNetX MNXR99543

27. Enterochelin Esterase (ENTERES), EC 3.1.1
   Enterochelin + 3 H2O => 3 2,3-dihydroxybenzoylserine + 3 H+  (cytosol)
   Genes: fes [SDY_0513]
   Rhea 28021, 28019; MetaNetX MNXR97934

28. Glycosyl transferase (ENTERGLCT1)
   Enterochelin + UDPglucose => Enterobactin monoglycosylated + H+ + UDP  (cytosol)
   Genes: iroB [SDY_1026]
   MetaNetX MNXR142828

29. Glycosyl transferase (ENTERGLCT2)
   Enterobactin monoglycosylated + UDPglucose => H+ + Salmochelin-S4 + UDP  (cytosol)
   Genes: iroB [SDY_1026]
   MetaNetX MNXR142829

30. Enterobactin hydrolase (ENTERH)
   Enterochelin + H2O => 2-3-dihydroxybenzoylserine trimer  (cytosol)
   Genes: fes [SDY_0513]
   MetaNetX MNXR97938

31. Fe-enterobactin reduction (Fe(III)-unloading) (FEENTERR2)
   2 Fe-enterobactin + Reduced FMN => 2 Enterochelin + 2 Fe2+ + FMN + 2 H+  (cytosol)
   MetaNetX MNXR99544

32. Fe-enterobactin reduction (Fe(III)-unloading) (FEENTERR3)
   2 Fe-enterobactin + Reduced riboflavin => 2 Enterochelin + 2 Fe2+ + 2 H+ + Riboflavin  (cytosol)
   MetaNetX MNXR99545

33. Enterochelin transport (secretion periplasm) (FEENTERtex)
   Enterochelin [periplasm] + H+ [periplasm] => Enterochelin [extracellular space] + H+ [cytosol]
   Genes: tolC [SDY_3205]
   MetaNetX MNXR99548

34. Enterobactin Fe(III) binding (spontaneous) (FEENTERexs)
   Enterochelin + Iron (Fe3+) => Fe-enterobactin  (extracellular space)
   Genes: none (spontaneous)
   MetaNetX MNXR99547

35. Ferroxamine transport via ABC system (periplasm) (FEOXAMabcpp)
   ATP [cytosol] + Generic ferrioxamine-Fe-III [periplasm] + H2O [cytosol] => ADP [cytosol] + Generic ferrioxamine-Fe-III [cytosol] + H+ [cytosol] + Phosphate [cytosol]
   Genes: fhuB [SDY_0169] and fhuC [SDY_0167] and fhuD [SDY_0168]
   MetaNetX MNXR143100

36. Ferroxamine reductase (FEOXAMR1)
   Flavin adenine dinucleotide reduced + 2 Generic ferrioxamine-Fe-III => Flavin adenine dinucleotide oxidized + 2 Fe2+ + 2 Ferroxamine minus Fe(3) + 2 H+  (cytosol)
   Genes: fhuF [SDY_4625]
   MetaNetX MNXR143097

37. Ferroxamine (minus Fe3) secretion (to periplasm) (FEOXAMUtpp)
   Ferroxamine minus Fe(3) [cytosol] + H+ [periplasm] => Ferroxamine minus Fe(3) [periplasm] + H+ [cytosol]
   MetaNetX MNXR99555

38. Ferroxamine (minus Fe3) secretion (to extracellular) (FEOXAMUtex)
   Ferroxamine minus Fe(3) [periplasm] + H+ [periplasm] => Ferroxamine minus Fe(3) [extracellular space] + H+ [cytosol]
   MetaNetX MNXR99554

39. Ferroxamine Fe3-loading reaction (spontaneous) (FEOXAMexs)
   Iron (Fe3+) + Ferroxamine minus Fe(3) => Generic ferrioxamine-Fe-III  (extracellular space)
   Genes: none (spontaneous)
   MetaNetX MNXR143101

40. Ferroxamine reductase (FEOXAMR2)
   2 Generic ferrioxamine-Fe-III + Reduced FMN => 2 Fe2+ + 2 Ferroxamine minus Fe(3) + FMN + 2 H+  (cytosol)
   Genes: fhuF [SDY_4625]
   MetaNetX MNXR143098

41. Ferroxamine reductase (FEOXAMR3)
   2 Generic ferrioxamine-Fe-III + Reduced riboflavin => 2 Fe2+ + 2 Ferroxamine minus Fe(3) + 2 H+ + Riboflavin  (cytosol)
   Genes: fhuF [SDY_4625]
   MetaNetX MNXR143099

42. FMNH2-dependent monooxygenase (FDMO), EC 1.14.14.5
   Reduced FMN + Isethionic acid + O2 => FMN + Glycolaldehyde + H2O + H+ + Sulfite  (cytosol)
   Genes: SDY_2321
   Rhea 29718, 29715; MetaNetX MNXR99485

43. FMNH2-dependent monooxygenase (methanesulfonate) (FDMO2), EC 1.14.14.34, 1.14.14.5
   Reduced FMN + Methanesulfonate + O2 => Formaldehyde + FMN + H2O + H+ + Sulfite  (cytosol)
   Genes: SDY_2321
   Rhea 29307, 29309; KEGG R10206; MetaNetX MNXR99487

44. FMNH2-dependent monooxygenase (ethanesulfonate) (FDMO3)
   Ethanesulfonate + Reduced FMN + O2 => Acetaldehyde + FMN + H2O + H+ + Sulfite  (cytosol)
   Genes: SDY_2321
   Rhea 29730, 29727; MetaNetX MNXR99489

45. FMNH2-dependent monooxygenase (butanesulfonate) (FDMO4), EC 1.14.14.5
   Butanesulfonate + Reduced FMN + O2 => Butanal + FMN + H2O + H+ + Sulfite  (cytosol)
   Genes: SDY_2321
   MetaNetX MNXR99491

46. FMNH2-dependent monooxygenase (sulfoacetate) (FDMO6)
   Reduced FMN + O2 + Sulfoacetate => FMN + Glyoxylate + H2O + H+ + Sulfite  (cytosol)
   Genes: SDY_2321
   Rhea 29312, 29311; MetaNetX MNXR99495

47. Ferric 2,3-dihydroxybenzoylserine transport via ABC system (periplasm) (FE3DHBZSabcpp)
   ATP [cytosol] + Ferric 2,3-dihydroxybenzoylserine [periplasm] + H2O [cytosol] => ADP [cytosol] + Ferric 2,3-dihydroxybenzoylserine [cytosol] + H+ [cytosol] + Phosphate [cytosol]
   Genes: fepB [SDY_0523] and fepC [SDY_0519] and fepD [SDY_0521] and fepG [SDY_0520]
   MetaNetX MNXR99511

48. Release of Fe(III) from ferric 2,3-dihydroxybenzoylserine (FE3DHBZR)
   Ferric 2,3-dihydroxybenzoylserine => 2,3-dihydroxybenzoylserine + Iron (Fe3+)  (cytosol)
   MetaNetX MNXR99510

49. Ferric-dicitrate transport via ABC system (periplasm) (FE3HOXabcpp)
   ATP [cytosol] + Fe(III)hydroxamate [periplasm] + H2O [cytosol] => ADP [cytosol] + Fe(III)hydroxamate [cytosol] + H+ [cytosol] + Phosphate [cytosol]
   Genes: fhuB [SDY_0169] and fhuC [SDY_0167] and fhuD [SDY_0168]
   MetaNetX MNXR99519

50. Fe(III)hydroxamate reductase (FE3HOXR1)
   Flavin adenine dinucleotide reduced + 2 Fe(III)hydroxamate => Flavin adenine dinucleotide oxidized + 2 Fe2+ + 2 Fe(III)hydoxamate, unloaded + 2 H+  (cytosol)
   MetaNetX MNXR99514

51. Fe(III)hydroxamate unloaded secretion (FE3HOXUtex)
   Fe(III)hydoxamate, unloaded [cytosol] + H+ [periplasm] => Fe(III)hydoxamate, unloaded [periplasm] + H+ [cytosol]
   MetaNetX MNXR99517

52. Fe(III)hydroxamate unloaded secretion (extracellular) (FE3HOXUtpp)
   Fe(III)hydoxamate, unloaded [periplasm] + H+ [periplasm] => Fe(III)hydoxamate, unloaded [extracellular space] + H+ [cytosol]
   MetaNetX MNXR99518

53. Fe(III) hydroxamate Fe-loading reaction (spontaneaous) (FE3HOXexs)
   Iron (Fe3+) + Fe(III)hydoxamate, unloaded => Fe(III)hydroxamate  (extracellular space)
   Genes: none (spontaneous)
   MetaNetX MNXR99520

54. Fe(III)hydroxamate reductase (FE3HOXR2)
   2 Fe(III)hydroxamate + Reduced FMN => 2 Fe2+ + 2 Fe(III)hydoxamate, unloaded + FMN + 2 H+  (cytosol)
   MetaNetX MNXR99515

55. Fe(III)hydroxamate reductase (FE3HOXR3)
   2 Fe(III)hydroxamate + Reduced riboflavin => 2 Fe2+ + 2 Fe(III)hydoxamate, unloaded + 2 H+ + Riboflavin  (cytosol)
   MetaNetX MNXR99516

56. Calcium (Ca+2) transport out via proton antiport (periplasm) (CA2t3pp)
   Calcium [cytosol] + H+ [periplasm] => Calcium [periplasm] + H+ [cytosol]
   Genes: chaA [SDY_1266]
   MetaNetX MNXR96437

57. Calcium / sodium antiporter (1:1) (CAt6pp)
   Calcium [cytosol] + Sodium [periplasm] <=> Calcium [periplasm] + Sodium [cytosol]
   Genes: yrbG [SDY_3377]
   Rhea 29258, 29256; MetaNetX MNXR96460

58. Ferrichrome transport via ABC system (periplasm) (FECRMabcpp), EC 3.6.3.34
   ATP [cytosol] + Ferrichrome [periplasm] + H2O [cytosol] => ADP [cytosol] + Ferrichrome [cytosol] + H+ [cytosol] + Phosphate [cytosol]
   Genes: fhuB [SDY_0169] and fhuC [SDY_0167] and fhuD [SDY_0168]
   MetaNetX MNXR99535

59. Ferrichrome reductase (FECRMR1)
   Flavin adenine dinucleotide reduced + 2 Ferrichrome => Flavin adenine dinucleotide oxidized + 2 Fe2+ + 2 Ferrichrome minus Fe(III) + 2 H+  (cytosol)
   MetaNetX MNXR99530

60. Ferrichrome (minus Fe) secretion (to periplasm) (FECRMUtpp)
   Ferrichrome minus Fe(III) [cytosol] + H+ [periplasm] => Ferrichrome minus Fe(III) [periplasm] + H+ [cytosol]
   MetaNetX MNXR99534

61. Ferrichrome (minus Fe) secretion (to extracellular) (FECRMUtex)
   Ferrichrome minus Fe(III) [periplasm] + H+ [periplasm] => Ferrichrome minus Fe(III) [extracellular space] + H+ [cytosol]
   MetaNetX MNXR99533

62. Ferrichrome Fe(III)-loading reaction (spontaneous) (FECRMexs)
   Iron (Fe3+) + Ferrichrome minus Fe(III) => Ferrichrome  (extracellular space)
   Genes: none (spontaneous)
   MetaNetX MNXR99536

63. Ferrichrome reductase (FECRMR2)
   2 Ferrichrome + Reduced FMN => 2 Fe2+ + 2 Ferrichrome minus Fe(III) + FMN + 2 H+  (cytosol)
   MetaNetX MNXR99531

64. Ferrichrome reductase (FECRMR3)
   2 Ferrichrome + Reduced riboflavin => 2 Fe2+ + 2 Ferrichrome minus Fe(III) + 2 H+ + Riboflavin  (cytosol)
   MetaNetX MNXR99532

65. Mercury (Hg+2) ABC transporter (periplasm) (HG2abcpp)
   ATP [cytosol] + H2O [cytosol] + Mercury charged 2 [cytosol] => ADP [cytosol] + H+ [cytosol] + Mercury charged 2 [periplasm] + Phosphate [cytosol]
   Genes: zntA [SDY_3620]
   MetaNetX MNXR100623

66. Mercury (Hg+2) transport out via proton antiport (periplasm) (HG2t3pp)
   H+ [periplasm] + Mercury charged 2 [cytosol] => H+ [cytosol] + Mercury charged 2 [periplasm]
   Genes: yiiP [SDY_3832]
   MetaNetX MNXR100624

67. Hydrogen sulfide oxidation (H2SO)
   Hydrogen sulfide + 2 O2 => 2 H+ + Sulfate  (cytosol)
   MetaNetX MNXR100493

68. Magnesium (Mg+2) transport in/out via proton antiport (periplasm) (MG2t3_2pp)
   2 H+ [cytosol] + Magnesium [periplasm] <=> 2 H+ [periplasm] + Magnesium [cytosol]
   MetaNetX MNXR101508

69. Magnesium (+2) transport in via diffusion (MG2tpp)
   Magnesium [periplasm] => Magnesium [cytosol]
   Genes: corA [SDY_3929]
   Rhea 29827, 29828; MetaNetX MNXR101507

70. Magnesium (Mg+2) ABC transporter (ubtake, periplasm) (MG2uabcpp), EC 3.6.3.2
   ATP [cytosol] + H2O [cytosol] + Magnesium [periplasm] => ADP [cytosol] + H+ [cytosol] + Magnesium [cytosol] + Phosphate [cytosol]
   Genes: mgtA [SDY_4261]
   Rhea 10261, 10262; MetaNetX MNXR101505

71. Nitrious oxide transport (diffusion) (N2Otpp)
   Nitrous oxide [periplasm] <=> Nitrous oxide [cytosol]
   Genes: none (spontaneous)
   MetaNetX MNXR101797

72. Sodium proton antiporter (H:NA is 1.5) (periplasm) (NAt3_1p5pp)
   3 H+ [periplasm] + 2 Sodium [cytosol] => 3 H+ [cytosol] + 2 Sodium [periplasm]
   Genes: nhaB [SDY_1223]
   Rhea 29249, 29250; MetaNetX MNXR101914

73. Sodium proton antiporter (H:NA is 2) (periplasm) (NAt3_2pp)
   2 H+ [periplasm] + Sodium [cytosol] => 2 H+ [cytosol] + Sodium [periplasm]
   Genes: nhaA [SDY_0018]
   Rhea 29252, 29251; MetaNetX MNXR101915

74. Sodium transport out via proton antiport (cytoplasm to periplasm) (NAt3pp)
   H+ [periplasm] + Sodium [cytosol] => H+ [cytosol] + Sodium [periplasm]
   Genes: mdfA or chaA [SDY_1266]
   Rhea 29422, 29420; MetaNetX MNXR101803

75. Molybdate transport via ABC system (periplasm) (MOBDabcpp), EC 3.6.3.29
   ATP [cytosol] + H2O [cytosol] + Molybdate [periplasm] => ADP [cytosol] + H+ [cytosol] + Molybdate [cytosol] + Phosphate [cytosol]
   Genes: (modA [SDY_0710] and modB [SDY_0711] and modC [SDY_0712]) or (cysA [SDY_2618] and cysU [SDY_2620] and cysW [SDY_2619] and sbp [SDY_3830]) or (cysA [SDY_2618] and cysP [SDY_2621] and cysU [SDY_2620] and cysW [SDY_2619])
   Rhea 22020, 22023; MetaNetX MNXR101689

76. Ammonia reversible transport (periplasm) (NH4tpp)
   Ammonium [periplasm] <=> Ammonium [cytosol]
   Genes: amtB [SDY_0388] (can also be spontaneous)
   Rhea 28749, 28748; MetaNetX MNXR101950

77. O2 transport via diffusion (periplasm) (O2tpp)
   O2 [periplasm] <=> O2 [cytosol]
   Genes: none (spontaneous)
   MetaNetX MNXR102090

78. NO transport (diffusion) (NOtpp)
   Nitric oxide [periplasm] <=> Nitric oxide [cytosol]
   Genes: none (spontaneous)
   MetaNetX MNXR101998

79. Phosphate reversible transport via symport (periplasm) (PIt2rpp)
   H+ [periplasm] + Phosphate [periplasm] <=> H+ [cytosol] + Phosphate [cytosol]
   Genes: pitB [SDY_3086]
   Rhea 29939, 29941; MetaNetX MNXR102872

80. Phosphate transport via ABC system (uptake, periplasm) (PIuabcpp), EC 3.6.3.27
   ATP [cytosol] + H2O [cytosol] + Phosphate [periplasm] => ADP [cytosol] + H+ [cytosol] + 2 Phosphate [cytosol]
   Genes: pstA [SDY_4024] and pstB [SDY_4025] and pstC [SDY_4023] and pstS [SDY_4022]
   Rhea 24441, 24442; MetaNetX MNXR102870

81. Selenite transport via proton symport (periplasm) (SLNTtpp)
   H+ [periplasm] + Selenite [periplasm] => H+ [cytosol] + Selenite [cytosol]
   Genes: cysA [SDY_2618] and cysP [SDY_2621] and cysU [SDY_2620] and cysW [SDY_2619]
   MetaNetX MNXR104445

82. Selenate glutathione reductase (SELGTHR)
   4 Reduced glutathione + 2 H+ + Selenite => Selenodiglutathione + Oxidized glutathione + 3 H2O  (cytosol)
   Rhea 34906, 34903; KEGG R09367; MetaNetX MNXR104318

83. Selenate glutathione reductase II (SELGTHR2)
   Selenodiglutathione + H+ + Nicotinamide adenine dinucleotide phosphate - reduced => Glutathiolselenolate + Reduced glutathione + Nicotinamide adenine dinucleotide phosphate  (cytosol)
   MetaNetX MNXR104319

84. Selenate glutathione reductase III (SELGTHR3)
   Glutathiolselenolate + Nicotinamide adenine dinucleotide phosphate - reduced => Reduced glutathione + Nicotinamide adenine dinucleotide phosphate + Selenide  (cytosol)
   MetaNetX MNXR104320

85. Arsenate reductase (ASR), EC 1.20.4.1
   Arsenate + 2 Reduced glutathione => Arsenite + Oxidized glutathione + H2O  (cytosol)
   Genes: arsC [SDY_3559] and grxB [SDY_2089]
   MetaNetX MNXR96113

86. SO2 transport via diffusion (periplasm) (SO2tpp)
   Sulfur dioxide [periplasm] <=> Sulfur dioxide [cytosol]
   Genes: none (spontaneous)
   MetaNetX MNXR104456

87. Sulfate transport in via proton symport (periplasm to cytoplasm) (SO4t2pp)
   H+ [periplasm] + Sulfate [periplasm] => H+ [cytosol] + Sulfate [cytosol]
   Genes: ychM [SDY_1255]
   Rhea 28575, 28574; MetaNetX MNXR104466

88. Sulfate transport via ABC system (periplasm) (SULabcpp), EC 3.6.3.25
   ATP [cytosol] + H2O [cytosol] + Sulfate [periplasm] => ADP [cytosol] + H+ [cytosol] + Phosphate [cytosol] + Sulfate [cytosol]
   Genes: (cysA [SDY_2618] and cysP [SDY_2621] and cysU [SDY_2620] and cysW [SDY_2619]) or (modA [SDY_0710] and modB [SDY_0711] and modC [SDY_0712]) or (cysA [SDY_2618] and cysU [SDY_2620] and cysW [SDY_2619] and sbp [SDY_3830])
   Rhea 10192, 10193; MetaNetX MNXR104655

89. Thiosulfate transport via ABC system (periplasm) (TSULabcpp), EC 3.6.3.25
   ATP [cytosol] + H2O [cytosol] + Thiosulfate [periplasm] => ADP [cytosol] + H+ [cytosol] + Phosphate [cytosol] + Thiosulfate [cytosol]
   Genes: (cysA [SDY_2618] and cysP [SDY_2621] and cysU [SDY_2620] and cysW [SDY_2619]) or (cysA [SDY_2618] and cysU [SDY_2620] and cysW [SDY_2619] and sbp [SDY_3830])
   Rhea 29872, 29873; MetaNetX MNXR104964

90. Tungstate transport via ABC system (periplasm) (TUNGSabcpp), EC 3.6.3.55
   ATP [cytosol] + H2O [cytosol] + Tungstate [periplasm] => ADP [cytosol] + H+ [cytosol] + Phosphate [cytosol] + Tungstate [cytosol]
   Genes: modA [SDY_0710] and modB [SDY_0711] and modC [SDY_0712]
   Rhea 35030, 35028; MetaNetX MNXR104978

91. Salmochelin S4 Fe III transport via ABC system periplasm (SALCHS4FEabcpp)
   ATP [cytosol] + H2O [cytosol] + Salmochelin-S4-Fe-III [periplasm] => ADP [cytosol] + H+ [cytosol] + Phosphate [cytosol] + Salmochelin-S4-Fe-III [cytosol]
   Genes: fepB [SDY_0523] and fepC [SDY_0519] and fepD [SDY_0521] and fepG [SDY_0520]
   MetaNetX MNXR104256

92. Salmochelin S4 Fe III binding spontaneous (SALCHS4FEexs)
   Iron (Fe3+) + Salmochelin-S4 => Salmochelin-S4-Fe-III  (extracellular space)
   Genes: none (spontaneous)
   MetaNetX MNXR104257

93. Salmochelin s2 Fe III sequestration (SALCHS2FEexs)
   Iron (Fe3+) + Salmochelin-S2 => Salmochelin-S2-Fe-III  (extracellular space)
   Genes: none (spontaneous)
   MetaNetX MNXR104248

94. Salmochelin s2 Fe III import (SALCHS2FEtonex)
   H+ [periplasm] + Salmochelin-S2-Fe-III [extracellular space] => H+ [cytosol] + Salmochelin-S2-Fe-III [periplasm]
   Genes: iroN [SDY_1022]
   MetaNetX MNXR104249

95. Salmochelin s2 Fe III transport via ABC system periplasm (SALCHS2FEabcpp)
   ATP [cytosol] + H2O [cytosol] + Salmochelin-S2-Fe-III [periplasm] => ADP [cytosol] + H+ [cytosol] + Phosphate [cytosol] + Salmochelin-S2-Fe-III [cytosol]
   Genes: fepB [SDY_0523] and fepC [SDY_0519] and fepD [SDY_0521] and fepG [SDY_0520]
   MetaNetX MNXR104247

96. Selenate transport via proton symport (periplasm) (SELtpp)
   2 H+ [periplasm] + Selenate [periplasm] => 2 H+ [cytosol] + Selenate [cytosol]
   Genes: cysA [SDY_2618] and cysP [SDY_2621] and cysU [SDY_2620] and cysW [SDY_2619]
   MetaNetX MNXR104328

97. Selenate reductase (SELR)
   Menaquinol 8 + Selenate => H2O + Menaquinone 8 + Selenite  (cytosol)
   Genes: ynfE and ynfF and SDY_1567 and SDY_1566
   Rhea 34939, 34940; MetaNetX MNXR104323

98. Cadmium (Cd+2) ABC transporter (periplasm) (CD2abcpp), EC 3.6.3.46, 3.6.3.3
   ATP [cytosol] + Cadmium [cytosol] + H2O [cytosol] => ADP [cytosol] + Cadmium [periplasm] + H+ [cytosol] + Phosphate [cytosol]
   Genes: zntA [SDY_3620]
   Rhea 12134, 12135; MetaNetX MNXR96495

99. Cadmium (+2) transport in via permease (no H+) (CD2tpp)
   Cadmium [periplasm] => Cadmium [cytosol]
   Genes: ygiE [SDY_3200]
   Rhea 28709, 28708; MetaNetX MNXR96499

100. Cadmium (Cd+2) transport out via proton antiport (periplasm) (CD2t3pp)
   Cadmium [cytosol] + H+ [periplasm] => Cadmium [periplasm] + H+ [cytosol]
   Genes: yiiP [SDY_3832] or ybgR [SDY_0696]
   Rhea 28740, 28741; MetaNetX MNXR96497

101. Cobalt (Co+2) ABC transporter (periplasm) (COBALT2abcpp)
   ATP [cytosol] + Co2+ [cytosol] + H2O [cytosol] => ADP [cytosol] + Co2+ [periplasm] + H+ [cytosol] + Phosphate [cytosol]
   Genes: zntA [SDY_3620]
   Rhea 32782, 32779; MetaNetX MNXR96819

102. Cobalt transport in via permease (no H+) (COBALT2tpp)
   Co2+ [periplasm] => Co2+ [cytosol]
   Genes: ygiE [SDY_3200] or corA [SDY_3929]
   Rhea 28579, 28580; MetaNetX MNXR96821

103. Cobalt (Co+2) transport out via proton antiport (periplasm) (COBALT2t3pp)
   Co2+ [cytosol] + H+ [periplasm] => Co2+ [periplasm] + H+ [cytosol]
   Genes: ybgR [SDY_0696] or yiiP [SDY_3832]
   MetaNetX MNXR96820

104. Potassium transport in via proton symport (periplasm) (Kt2pp)
   H+ [periplasm] + Potassium [periplasm] => H+ [cytosol] + Potassium [cytosol]
   Genes: (sapD [SDY_1378] and trkA [SDY_3466] and trkH [SDY_3896]) or kch [SDY_1308] or kup [SDY_4001]
   Rhea 28490, 28493; MetaNetX MNXR100951

105. Potassium transport out via proton antiport (periplasm) (Kt3pp)
   H+ [periplasm] + Potassium [cytosol] => H+ [cytosol] + Potassium [periplasm]
   Genes: chaA [SDY_1266] or mdfA or kefB [SDY_3512] or kefC [SDY_0070]
   Rhea 29470, 29467; MetaNetX MNXR100939

106. Manganese (Mn+2) transport out via proton antiport (periplasm) (MN2t3pp)
   H+ [periplasm] + Manganese [cytosol] => H+ [cytosol] + Manganese [periplasm]
   Genes: yiiP [SDY_3832] or ybgR [SDY_0696]
   MetaNetX MNXR101669

107. Manganese transport in via permease (no H+) (MN2tpp)
   Manganese [periplasm] => Manganese [cytosol]
   Genes: ygiE [SDY_3200]
   Rhea 28702, 28699; MetaNetX MNXR101670

108. Manganese Mn2 transport via ABC system periplasm (MNabc_1), EC 3.6.3.35
   ATP [cytosol] + H2O [cytosol] + Manganese [periplasm] => ADP [cytosol] + H+ [cytosol] + Manganese [cytosol] + Phosphate [cytosol]
   Genes: sitA [SDY_1457] and sitB [SDY_1456] and sitC [SDY_1455] and sitD [SDY_1454]
   Rhea 17365, 17368; MetaNetX MNXR101680

109. Nickle (Ni+2) ABC transporter (periplasm) (NI2abcpp), EC 3.6.3.24
   ATP [cytosol] + H2O [cytosol] + Nickel [cytosol] => ADP [cytosol] + H+ [cytosol] + Nickel [periplasm] + Phosphate [cytosol]
   Genes: zntA [SDY_3620]
   Rhea 15560, 15559; MetaNetX MNXR101955

110. Nickel (+2) transport in via permease (no H+) (NI2tpp)
   Nickel [periplasm] => Nickel [cytosol]
   Genes: corA [SDY_3929]
   Rhea 29833, 29831; MetaNetX MNXR101958

111. Nickle (Ni+2) transport out via proton antiport (periplasm) (NI2t3pp)
   H+ [periplasm] + Nickel [cytosol] => H+ [cytosol] + Nickel [periplasm]
   Genes: yiiP [SDY_3832] or ybgR [SDY_0696]
   MetaNetX MNXR101956

112. Nickel transport via ABC system (uptake, periplasm) (NI2uabcpp), EC 3.6.3.24
   ATP [cytosol] + H2O [cytosol] + Nickel [periplasm] => ADP [cytosol] + H+ [cytosol] + Nickel [cytosol] + Phosphate [cytosol]
   Genes: (nikA [SDY_3631] and nikB [SDY_3632] and nikC [SDY_3633] and nikD [SDY_3634] and nikE [SDY_3635]) or mgtA [SDY_4261]
   Rhea 15557, 15558; MetaNetX MNXR101959

113. Nitrite transport in via proton symport, reversible (periplasm) (NO2t2rpp)
   H+ [periplasm] + Nitrite [periplasm] <=> H+ [cytosol] + Nitrite [cytosol]
   Genes: nirC [SDY_3529] or narK [SDY_1278]
   MetaNetX MNXR101984

114. Nitrate transport in via nitrite antiport (periplasm) (NO3t7pp)
   Nitrite [cytosol] + Nitrate [periplasm] => Nitrite [periplasm] + Nitrate [cytosol]
   Genes: narK [SDY_1278]
   Rhea 28746, 28743; MetaNetX MNXR101995

115. Zinc (Zn+2) ABC transporter, efflux (periplasm) (ZN2abcpp), EC 3.6.3.5
   ATP [cytosol] + H2O [cytosol] + Zinc [cytosol] => ADP [cytosol] + H+ [cytosol] + Phosphate [cytosol] + Zinc [periplasm]
   Genes: zntA [SDY_3620]
   Rhea 20622, 20624; MetaNetX MNXR105277

116. Zinc transport in via permease (no H+) (ZN2tpp)
   Zinc [periplasm] => Zinc [cytosol]
   Genes: ygiE [SDY_3200]
   Rhea 29353, 29351; MetaNetX MNXR105280

117. Zinc (Zn+2) transport out via proton antiport (periplasm) (ZN2t3pp)
   H+ [periplasm] + Zinc [cytosol] => H+ [cytosol] + Zinc [periplasm]
   Genes: yiiP [SDY_3832] or ybgR [SDY_0696]
   Rhea 28842, 28840; MetaNetX MNXR105278

118. Zinc (Zn+2) transport via ABC system (periplasm) (ZNabcpp), EC 3.6.3.5
   ATP [cytosol] + H2O [cytosol] + Zinc [periplasm] => ADP [cytosol] + H+ [cytosol] + Phosphate [cytosol] + Zinc [cytosol]
   Genes: yebL [SDY_1144] and yebI [SDY_1146] and yebM [SDY_1145]
   Rhea 29796, 29798; MetaNetX MNXR105281

Genes: zntA, yiiP, ybgR, ygiE, yadQ, SDY_1564, corA, yacK, ybaR, pspE, arsC, grxB, fes, fepB, fepC, fepD, fepG, tolC, fhuF, fhuB, fhuC, fhuD, SDY_2321, feoB, SDY_2588, chaA, yrbG, sapD, trkA, trkH, kch, kup, mdfA, kefB, kefC, mgtA, nhaB, nhaA, modA, modB, modC, cysA, cysU, cysW, sbp, cysP, amtB, nikA, nikB, nikC, nikD, nikE, nirC, narK, pitB, pstA, pstB, pstC, pstS, ychM, yebL, yebI, yebM, iroB, ynfE, ynfF, SDY_1567, SDY_1566, iroN, sitA, sitB, sitC, sitD